Ddx23 (MGI:MGI:1921601)
GO-CAM causal activity model. Organism: Mus musculus.

Other statements:
- Ddx23 (part of U4/U6 x U5 tri-snRNP complex) [sequence orthology: GO_REF:0000008]